myristic (cpd16233) in ModelSEED biochemistry

Formed in:
- Myristic acid [inside] <=> myristic [outside] (rxn11323)
Consumed in:
- ATP + 7 NAD + 7 CoA + 7 FAD + myristic <=> 7 NADH + PPi + AMP + 7 Acetyl-CoA + 7 H+ + 7 FADH2 (rxn11302)